Relations of Homo sapiens CYP4F24P in Comparative Toxicogenomics Database, through Pathway Commons

CYP4F24P is affected by 17beta-estradiol [PMID 31614463]; butanal [PMID 26079696]; pentanal [PMID 26079696].